UNK: pathway-derived functional interactions
Reactome functional interaction network. Organism: Homo sapiens.

- UNK is acted on by [expression control] SIN3A.